Pathway: IMP biosynthesis via de novo pathway
Organism: Saccharopolyspora erythraea (strain ATCC 11635 / DSM 40517 / JCM 4748 / NBRC 13426 / NCIMB 8594 / NRRL 2338)

Class: Purine metabolism

Sub-pathway: 5-amino-1-(5-phospho-D-ribosyl)imidazole-4-carboxamide from 5-amino-1-(5-phospho-D-ribosyl)imidazole-4-carboxylate
Step 1 of 2: Phosphoribosylaminoimidazole-succinocarboxamide synthase, gene purC (SACE_7150), UniProt A4FQI3, EC 6.3.2.6
  5-amino-1-(5-phospho-D-ribosyl)imidazole-4-carboxylate + L-aspartate + ATP = (2S)-2-[5-amino-1-(5-phospho-beta-D-ribosyl)imidazole-4-carboxamido]succinate + ADP + phosphate + 2 H(+) [RHEA:22628]
  Evidence for the pathway: by sequence model
